Trans-cinnamate biosynthesis in Mycosarcoma maydis (Corn smut fungus) (Ustilago maydis)

Class: Phenylpropanoid metabolism

Sub-pathway: trans-cinnamate from L-phenylalanine
Step 1 of 1: Phenylalanine ammonia-lyase, gene PAL1, UniProt Q96V77, EC 4.3.1.24
  L-phenylalanine = (E)-cinnamate + NH4(+) [RHEA:21384]
  Location: Cytoplasm
  Evidence for the pathway: curator inference
